Enzyme: leachianone-G 2''-dimethylallyltransferase
EC 2.5.1.71
Class: Transferases > Transferring alkyl or aryl groups, other than methyl groups > Transferring alkyl or aryl groups, other than methyl groups (only sub-subclass identified to date)
Systematic name: prenyl-diphosphate:leachianone-G 2''-prenyltransferase
Also called: LG 2''-dimethylallyltransferase; leachianone G 2''-dimethylallyltransferase; LGDT; dimethylallyl-diphosphate:leachianone-G 2''-dimethylallyltransferase

Reaction:
* prenyl diphosphate + leachianone G = diphosphate + sophoraflavanone G

Reactions in KEGG:
* Dimethylallyl diphosphate + Leachianone G <=> Diphosphate + Sophoraflavanone G (R08952)

Substrates:
* prenyl diphosphate; leachianone G

Products:
* diphosphate; sophoraflavanone G

Comment:
* This membrane-bound enzyme is located in the plastids and requires Mg2+ for activity. The reaction forms the lavandulyl sidechain of sophoraflavanone G by transferring a prenyl group to the 2'' position of another prenyl group attached at position 8 of leachianone G. The enzyme is specific for prenyl diphosphate as the prenyl donor, as it cannot be replaced by isopentenyl diphosphate or geranyl diphosphate. Euchrenone a7 (a 5-deoxy derivative of leachianone G) and kenusanone I (a 7-methoxy derivative of leachianone G) can also act as substrates, but more slowly. Along with EC 1.14.14.142 (8-dimethylallylnaringenin 2'-hydroxylase) and EC 2.5.1.70 (naringenin 8-dimethylallyltransferase), this enzyme forms part of the sophoraflavanone-G-biosynthesis pathway.

History:
* EC 2.5.1.71 created 2007

References:
* Zhao P et al. Characterization of leachianone G 2"-dimethylallyltransferase, a novel prenyl side-chain elongation enzyme for the formation of the lavandulyl group of sophoraflavanone G in Sophora flavescens Ait. cell suspension cultures. Plant Physiol 133:1306-13 (2003) PMID:14551337
